Transport, Inner Membrane in Escherichia coli IAI1 (part 1 of 3)
Subsystem of iECIAI1_1343, a genome-scale metabolic model of Escherichia coli IAI1. It holds 341 reactions and 246 genes.
The model file names no subsystems; reactions are grouped by the subsystem or pathway that their identifiers have in BiGG, VMH, KEGG or MetaCyc, so a group may be only a fragment of its pathway.

- 2-Acyl-sn-glycero-3-phosphoethanolamine (n-C18:1) [periplasm] -> 2-Acyl-sn-glycero-3-phosphoethanolamine (n-C18:1) [cytosol]. 2-Acyl-sn-glycero-3-phosphoethanolamine (n-C18:1) transporter via facilitated diffusion (periplasm), encoded by ygeD [ECIAI1_2944]. MetaNetX MNXR94756.
- 2-Acyl-sn-glycero-3-phosphoglycerol (n-C12:0) [periplasm] -> 2-Acyl-sn-glycero-3-phosphoglycerol (n-C12:0) [cytosol]. 2-Acyl-sn-glycero-3-phosphoglycerol (n-C12:0) transporter via facilitated diffusion (periplasm), encoded by ygeD [ECIAI1_2944]. MetaNetX MNXR94764.
- 2-Acyl-sn-glycero-3-phosphoglycerol (n-C14:0) [periplasm] -> 2-Acyl-sn-glycero-3-phosphoglycerol (n-C14:0) [cytosol]. 2-Acyl-sn-glycero-3-phosphoglycerol (n-C14:0) transporter via facilitated diffusion (periplasm), encoded by ygeD [ECIAI1_2944]. MetaNetX MNXR94765.
- 2-Acyl-sn-glycero-3-phosphoglycerol (n-C14:1) [periplasm] -> 2-Acyl-sn-glycero-3-phosphoglycerol (n-C14:1) [cytosol]. 2-Acyl-sn-glycero-3-phosphoglycerol (n-C14:1) transporter via facilitated diffusion (periplasm), encoded by ygeD [ECIAI1_2944]. MetaNetX MNXR94766.
- 2-Acyl-sn-glycero-3-phosphoglycerol (n-C16:0) [periplasm] -> 2-Acyl-sn-glycero-3-phosphoglycerol (n-C16:0) [cytosol]. 2-Acyl-sn-glycero-3-phosphoglycerol (n-C16:0) transporter via facilitated diffusion (periplasm), encoded by ygeD [ECIAI1_2944]. MetaNetX MNXR94767.
- 2-Acyl-sn-glycero-3-phosphoglycerol (n-C16:1) [periplasm] -> 2-Acyl-sn-glycero-3-phosphoglycerol (n-C16:1) [cytosol]. 2-Acyl-sn-glycero-3-phosphoglycerol (n-C16:1) transporter via facilitated diffusion (periplasm), encoded by ygeD [ECIAI1_2944]. MetaNetX MNXR94768.
- 2-Acyl-sn-glycero-3-phosphoglycerol (n-C18:0) [periplasm] -> 2-Acyl-sn-glycero-3-phosphoglycerol (n-C18:0) [cytosol]. 2-Acyl-sn-glycero-3-phosphoglycerol (n-C18:0) transporter via facilitated diffusion (periplasm), encoded by ygeD [ECIAI1_2944]. MetaNetX MNXR94769.
- 1,2-Diacyl-sn-glycerol (didodecanoyl, n-C12:0) [periplasm] -> 1,2-Diacyl-sn-glycerol (didodecanoyl, n-C12:0) [cytosol]. 1,2 diacylglycerol transport via flipping (periplasm to cytoplasm, n-C12:0), no gene assigned. MetaNetX MNXR94675.
- 1,2-Diacyl-sn-glycerol (ditetradecanoyl, n-C14:0) [periplasm] -> 1,2-Diacyl-sn-glycerol (ditetradecanoyl, n-C14:0) [cytosol]. 1,2 diacylglycerol transport via flipping (periplasm to cytoplasm, n-C14:0), no gene assigned. MetaNetX MNXR94676.
- 1,2-Diacyl-sn-glycerol (ditetradec-7-enoyl, n-C14:1) [periplasm] -> 1,2-Diacyl-sn-glycerol (ditetradec-7-enoyl, n-C14:1) [cytosol]. 1,2 diacylglycerol transport via flipping (periplasm to cytoplasm, n-C14:1), no gene assigned. MetaNetX MNXR94677.
- 1,2-Diacyl-sn-glycerol (dihexadecanoyl, n-C16:0) [periplasm] -> 1,2-Diacyl-sn-glycerol (dihexadecanoyl, n-C16:0) [cytosol]. 1,2 diacylglycerol transport via flipping (periplasm to cytoplasm, n-C16:0), no gene assigned. MetaNetX MNXR94678.
- 2-Acyl-sn-glycero-3-phosphoglycerol (n-C18:1) [periplasm] -> 2-Acyl-sn-glycero-3-phosphoglycerol (n-C18:1) [cytosol]. 2-Acyl-sn-glycero-3-phosphoglycerol (n-C18:1) transporter via facilitated diffusion (periplasm), encoded by ygeD [ECIAI1_2944]. MetaNetX MNXR94770.
- 1,2-Diacyl-sn-glycerol (dihexadec-9-enoyl, n-C16:1) [periplasm] -> 1,2-Diacyl-sn-glycerol (dihexadec-9-enoyl, n-C16:1) [cytosol]. 1,2 diacylglycerol transport via flipping (periplasm to cytoplasm, n-C16:1), no gene assigned. MetaNetX MNXR94679.
- 1,2-Diacyl-sn-glycerol (dioctadecanoyl, n-C18:0) [periplasm] -> 1,2-Diacyl-sn-glycerol (dioctadecanoyl, n-C18:0) [cytosol]. 1,2 diacylglycerol transport via flipping (periplasm to cytoplasm, n-C18:0), no gene assigned. MetaNetX MNXR94680.
- 1,2-Diacyl-sn-glycerol (dioctadec-11-enoyl, n-C18:1) [periplasm] -> 1,2-Diacyl-sn-glycerol (dioctadec-11-enoyl, n-C18:1) [cytosol]. 1,2 diacylglycerol transport via flipping (periplasm to cytoplasm, n-C18:1), no gene assigned. MetaNetX MNXR94681.
- (R)-Propane-1,2-diol [periplasm] <-> (R)-Propane-1,2-diol [cytosol]. (R)-Propane-1,2-diol facilitated transport (periplasm), no gene assigned. MetaNetX MNXR94683.
- (S)-Propane-1,2-diol [periplasm] <-> (S)-Propane-1,2-diol [cytosol]. (S)-Propane-1,2-diol facilitated transport (periplasm), no gene assigned. MetaNetX MNXR94684.
- 1,4-alpha-D-glucan [periplasm] + ATP C10H12N5O13P3 [cytosol] + H2O [cytosol] -> 1,4-alpha-D-glucan [cytosol] + ADP C10H12N5O10P2 [cytosol] + H+ [cytosol] + Phosphate [cytosol]. 1,4-alpha-D-glucan transport via ABC system (periplasm), encoded by malE [ECIAI1_4262] and malF [ECIAI1_4261] and malG [ECIAI1_4260] and malK [ECIAI1_4264]. MetaNetX MNXR94693.
- 2,3-diaminopropionate [periplasm] + H+ [periplasm] -> 2,3-diaminopropionate [cytosol] + H+ [cytosol]. 2,3-diaminopropionate transport in via proton symport, no gene assigned. MetaNetX MNXR94727.
- 2-dodecanoyl-sn-glycerol 3-phosphate [periplasm] -> 2-dodecanoyl-sn-glycerol 3-phosphate [cytosol]. 2-Acyl-sn-glycero-3-phosphatidate (n-C12:0) transporter via facilitated diffusion (periplasm), encoded by ygeD [ECIAI1_2944]. MetaNetX MNXR94743.
- 2-tetradecanoyl-sn-glycerol 3-phosphate [periplasm] -> 2-tetradecanoyl-sn-glycerol 3-phosphate [cytosol]. 2-Acyl-sn-glycero-3-phosphatidate (n-C14:0) transporter via facilitated diffusion (periplasm), encoded by ygeD [ECIAI1_2944]. MetaNetX MNXR94744.
- 2-tetradec-7-enoyl-sn-glycerol 3-phosphate [periplasm] -> 2-tetradec-7-enoyl-sn-glycerol 3-phosphate [cytosol]. 2-Acyl-sn-glycero-3-phosphatidate (n-C14:1) transporter via facilitated diffusion (periplasm), encoded by ygeD [ECIAI1_2944]. MetaNetX MNXR94745.
- 2-hexadecanoyl-sn-glycerol 3-phosphate [periplasm] -> 2-hexadecanoyl-sn-glycerol 3-phosphate [cytosol]. 2-Acyl-sn-glycero-3-phosphatidate (n-C16:0) transporter via facilitated diffusion (periplasm), encoded by ygeD [ECIAI1_2944]. MetaNetX MNXR94746.
- 2-hexadec-9-enoyl-sn-glycerol 3-phosphate [periplasm] -> 2-hexadec-9-enoyl-sn-glycerol 3-phosphate [cytosol]. 2-Acyl-sn-glycero-3-phosphatidate (n-C16:1) transporter via facilitated diffusion (periplasm), encoded by ygeD [ECIAI1_2944]. MetaNetX MNXR94747.
- 2-octadecanoyl-sn-glycerol 3-phosphate [periplasm] -> 2-octadecanoyl-sn-glycerol 3-phosphate [cytosol]. 2-Acyl-sn-glycero-3-phosphatidate (n-C18:0) transporter via facilitated diffusion (periplasm), encoded by ygeD [ECIAI1_2944]. MetaNetX MNXR94748.
- 2-octadec-11-enoyl-sn-glycerol 3-phosphate [periplasm] -> 2-octadec-11-enoyl-sn-glycerol 3-phosphate [cytosol]. 2-Acyl-sn-glycero-3-phosphatidate (n-C18:1) transporter via facilitated diffusion (periplasm), encoded by ygeD [ECIAI1_2944]. MetaNetX MNXR94749.
- 2-Acyl-sn-glycero-3-phosphoethanolamine (n-C12:0) [periplasm] -> 2-Acyl-sn-glycero-3-phosphoethanolamine (n-C12:0) [cytosol]. 2-Acyl-sn-glycero-3-phosphoethanolamine (n-C12:0) transporter via facilitated diffusion (periplasm), encoded by ygeD [ECIAI1_2944]. MetaNetX MNXR94750.
- 2-Acyl-sn-glycero-3-phosphoethanolamine (n-C14:0) [periplasm] -> 2-Acyl-sn-glycero-3-phosphoethanolamine (n-C14:0) [cytosol]. 2-Acyl-sn-glycero-3-phosphoethanolamine (n-C14:0) transporter via facilitated diffusion (periplasm), encoded by ygeD [ECIAI1_2944]. MetaNetX MNXR94751.
- 2-Acyl-sn-glycero-3-phosphoethanolamine (n-C14:1) [periplasm] -> 2-Acyl-sn-glycero-3-phosphoethanolamine (n-C14:1) [cytosol]. 2-Acyl-sn-glycero-3-phosphoethanolamine (n-C14:1) transporter via facilitated diffusion (periplasm), encoded by ygeD [ECIAI1_2944]. MetaNetX MNXR94752.
- 2-Acyl-sn-glycero-3-phosphoethanolamine (n-C16:0) [periplasm] -> 2-Acyl-sn-glycero-3-phosphoethanolamine (n-C16:0) [cytosol]. 2-Acyl-sn-glycero-3-phosphoethanolamine (n-C16:0) transporter via facilitated diffusion (periplasm), encoded by ygeD [ECIAI1_2944]. MetaNetX MNXR94753.
- 2-Acyl-sn-glycero-3-phosphoethanolamine (n-C16:1) [periplasm] -> 2-Acyl-sn-glycero-3-phosphoethanolamine (n-C16:1) [cytosol]. 2-Acyl-sn-glycero-3-phosphoethanolamine (n-C16:1) transporter via facilitated diffusion (periplasm), encoded by ygeD [ECIAI1_2944]. MetaNetX MNXR94754.
- 2-Acyl-sn-glycero-3-phosphoethanolamine (n-C18:0) [periplasm] -> 2-Acyl-sn-glycero-3-phosphoethanolamine (n-C18:0) [cytosol]. 2-Acyl-sn-glycero-3-phosphoethanolamine (n-C18:0) transporter via facilitated diffusion (periplasm), encoded by ygeD [ECIAI1_2944]. MetaNetX MNXR94755.
- 3-Hydroxypropanoate [cytosol] + H+ [cytosol] -> 3-Hydroxypropanoate [periplasm] + H+ [periplasm]. 3-hydroxypropionate transport via proton symport (periplasm), no gene assigned. MetaNetX MNXR94905.
- N-Acetylneuraminate [periplasm] + H+ [periplasm] -> N-Acetylneuraminate [cytosol] + H+ [cytosol]. N-acetylneuraminate proton symport (periplasm), encoded by nanT [ECIAI1_3366]. Rhea 28990, 28989; MetaNetX MNXR95291.
- O-Acetyl-L-serine [cytosol] -> O-Acetyl-L-serine [periplasm]. O-Acetyl-L-serine export via facilitated transport, encoded by yfiK [ECIAI1_2695] or eamA [ECIAI1_1552]. Rhea 29659, 29660; MetaNetX MNXR95416.
- Acetate [periplasm] + H+ [periplasm] <-> Acetate [cytosol] + H+ [cytosol]. Acetate reversible transport via proton symport (periplasm), no gene assigned. MetaNetX MNXR95429.
- Acetate [periplasm] + Sodium [periplasm] -> Acetate [cytosol] + Sodium [cytosol]. Na+/Acetate symport (periplasm), encoded by actP [ECIAI1_4300]. MetaNetX MNXR95430.
- Adenine [periplasm] + H+ [periplasm] <-> Adenine [cytosol] + H+ [cytosol]. Adenine transport via proton symport (reversible) (periplasm), encoded by yicE [ECIAI1_3828] or yicO [ECIAI1_3840]. Rhea 28722, 28720; MetaNetX MNXR95446.
- Adenosine [periplasm] + H+ [periplasm] -> Adenosine [cytosol] + H+ [cytosol]. Adenosine transport in via proton symport (periplasm), encoded by nupG [ECIAI1_3097] or nupC [ECIAI1_2458]. Rhea 29988, 29990; MetaNetX MNXR95461.
- Adenosylcobalamin [periplasm] + ATP C10H12N5O13P3 [cytosol] + H2O [cytosol] -> Adenosylcobalamin [cytosol] + ADP C10H12N5O10P2 [cytosol] + H+ [cytosol] + Phosphate [cytosol]. Adenosylcobalamin transport via ABC system (periplasm), encoded by btuC [ECIAI1_1767] and btuD [ECIAI1_1765] and btuF [ECIAI1_0157]. MetaNetX MNXR95471.
- 5-Dehydro-D-gluconate [periplasm] + H+ [periplasm] <-> 5-Dehydro-D-gluconate [cytosol] + H+ [cytosol]. 5-Dehydro-D-gluconate transport via proton symport, reversible (periplasm), no gene assigned. Rhea 28820, 28822; MetaNetX MNXR95066.
- L-Alanine [periplasm] + ATP C10H12N5O13P3 [cytosol] + H2O [cytosol] -> ADP C10H12N5O10P2 [cytosol] + L-Alanine [cytosol] + H+ [cytosol] + Phosphate [cytosol]. L-alanine transport via ABC system (periplasm), encoded by livF [ECIAI1_3598] and livG [ECIAI1_3599] and livH [ECIAI1_3601] and livJ [ECIAI1_3606] and livM [ECIAI1_3600]. MetaNetX MNXR95703.
- L-Alanine [periplasm] + H+ [periplasm] <-> L-Alanine [cytosol] + H+ [cytosol]. L-alanine transport in via proton symport (periplasm), no gene assigned. Rhea 29446, 29444; MetaNetX MNXR95704.
- L-Alanine [periplasm] + H+ [periplasm] -> L-Alanine [cytosol] + H+ [cytosol]. L-alanine transport in via proton symport (periplasm), encoded by cycA [ECIAI1_4442]. Rhea 29446, 29444; MetaNetX MNXR95704.
- L-Alanine [periplasm] + Sodium [periplasm] -> L-Alanine [cytosol] + Sodium [cytosol]. L-alanine transport in via sodium symport (periplasm), encoded by yaaJ [ECIAI1_0007]. Rhea 29286, 29283; MetaNetX MNXR95692.
- Allantoin [periplasm] + H+ [periplasm] <-> Allantoin [cytosol] + H+ [cytosol]. Allantoin transport in via proton symport (periplasm), encoded by ybbW [ECIAI1_0513]. MetaNetX MNXR95770.
- D-Allose [periplasm] + ATP C10H12N5O13P3 [cytosol] + H2O [cytosol] -> ADP C10H12N5O10P2 [cytosol] + D-Allose [cytosol] + H+ [cytosol] + Phosphate [cytosol]. D-allose transport via ABC system (periplasm), no gene assigned. MetaNetX MNXR95775.
- 5-Methylthio-D-ribose [cytosol] + H+ [cytosol] -> 5-Methylthio-D-ribose [periplasm] + H+ [periplasm]. 5-Methylthio-D-ribose transport via proton symport (periplasm), no gene assigned. MetaNetX MNXR95090.
- 2-Oxoglutarate [periplasm] + H+ [periplasm] <-> 2-Oxoglutarate [cytosol] + H+ [cytosol]. 2-oxoglutarate reversible transport via symport (periplasm), encoded by kgtP [ECIAI1_2705]. Rhea 29011, 29013; MetaNetX MNXR95661.
- D-Alanyl-D-alanine [periplasm] + ATP C10H12N5O13P3 [cytosol] + H2O [cytosol] -> ADP C10H12N5O10P2 [cytosol] + D-Alanyl-D-alanine [cytosol] + H+ [cytosol] + Phosphate [cytosol]. D-alanyl-D-alanine (DalaDala) transport via ABC system (periplasm), encoded by (ddpA [ECIAI1_1497] and ddpB [ECIAI1_1496] and ddpC [ECIAI1_1495] and ddpD [ECIAI1_1494] and ddpF [ECIAI1_1493]) or (dppA [ECIAI1_3703] and dppB [ECIAI1_3701] and dppC [ECIAI1_3700] and dppD [ECIAI1_3699] and dppF [ECIAI1_3698]). MetaNetX MNXR95677.
- L-Ascorbate [periplasm] + Phosphoenolpyruvate [cytosol] -> L-ascorbate-6-phosphate [cytosol] + Pyruvate [cytosol]. L-ascorbate transport via PEP:Pyr PTS (periplasm), encoded by ptsH [ECIAI1_2473] and ptsI [ECIAI1_2474] and ulaC [ECIAI1_4428] and ulaB [ECIAI1_4427] and ulaA [ECIAI1_4426]. MetaNetX MNXR138069.
- H+ [periplasm] + Pyruvate [periplasm] <-> H+ [cytosol] + Pyruvate [cytosol]. Pyruvate reversible transport via proton symport (periplasm), no gene assigned. MetaNetX MNXR103385.
- L-Asparagine [periplasm] + ATP C10H12N5O13P3 [cytosol] + H2O [cytosol] -> ADP C10H12N5O10P2 [cytosol] + L-Asparagine [cytosol] + H+ [cytosol] + Phosphate [cytosol]. L-asparagine transport via ABC system (periplasm), no gene assigned. MetaNetX MNXR96065.
- L-Asparagine [periplasm] + H+ [periplasm] <-> L-Asparagine [cytosol] + H+ [cytosol]. L-asparagine reversible transport via proton symport (periplasm), encoded by ansP [ECIAI1_1450]. MetaNetX MNXR96066.
- L-Aspartate [periplasm] + ATP C10H12N5O13P3 [cytosol] + H2O [cytosol] -> ADP C10H12N5O10P2 [cytosol] + L-Aspartate [cytosol] + H+ [cytosol] + Phosphate [cytosol]. L-aspartate transport via ABC system (periplasm) (EC 3.6.3.21), encoded by gltI [ECIAI1_0639] and gltJ [ECIAI1_0638] and gltK [ECIAI1_0637] and gltL [ECIAI1_0636]. Rhea 29039, 29040; MetaNetX MNXR96103.
- L-Aspartate [periplasm] + H+ [periplasm] <-> L-Aspartate [cytosol] + H+ [cytosol]. L-aspartate transport in via proton symport (periplasm), no gene assigned. MetaNetX MNXR96106.
- L-Aspartate [periplasm] + 2 H+ [periplasm] -> L-Aspartate [cytosol] + 2 H+ [cytosol]. Aspartate transport via proton symport (2 H) (periplasm), encoded by dctA [ECIAI1_3679]. Rhea 29288, 29289; MetaNetX MNXR96104.
- L-Aspartate [periplasm] + 3 H+ [periplasm] -> L-Aspartate [cytosol] + 3 H+ [cytosol]. L-asparate transport via proton symport (3 H) (periplasm), encoded by dcuA [ECIAI1_4371] or dcuB [ECIAI1_4353]. MetaNetX MNXR96105.
- L-Aspartate [periplasm] + H+ [periplasm] -> L-Aspartate [cytosol] + H+ [cytosol]. L-aspartate transport in via proton symport (periplasm), encoded by gltP [ECIAI1_4311]. MetaNetX MNXR96106.
- Aerobactin [periplasm] + ATP C10H12N5O13P3 [cytosol] + H2O [cytosol] -> ADP C10H12N5O10P2 [cytosol] + Aerobactin [cytosol] + H+ [cytosol] + Phosphate [cytosol]. Aerobactin transport via ABC system (periplasm), encoded by fhuB [ECIAI1_0151] and fhuC [ECIAI1_0149] and fhuD [ECIAI1_0150]. MetaNetX MNXR95927.
- Beta-Alanine [periplasm] + H+ [periplasm] -> Beta-Alanine [cytosol] + H+ [cytosol]. Beta-alanine transport in via proton symport (periplasm), encoded by cycA [ECIAI1_4442]. Rhea 29460, 29459; MetaNetX MNXR96212.
- Arbutin C12H16O7 [periplasm] + Phosphoenolpyruvate [cytosol] -> Arbutin 6-phosphate [cytosol] + Pyruvate [cytosol]. Arbutin transport via PEP:Pyr PTS (periplasm), encoded by (bglF [ECIAI1_3902] and ptsH [ECIAI1_2473] and ptsI [ECIAI1_2474]) or (ascF [ECIAI1_2807] and ptsH [ECIAI1_2473] and ptsI [ECIAI1_2474]). Rhea 34944, 34945; MetaNetX MNXR95932.
- Biotin [periplasm] + H+ [periplasm] -> Biotin [cytosol] + H+ [cytosol]. Biotin transport via proton symport (periplasm), no gene assigned. MetaNetX MNXR96334.
- ATP C10H12N5O13P3 [cytosol] + Butanesulfonate [periplasm] + H2O [cytosol] -> ADP C10H12N5O10P2 [cytosol] + Butanesulfonate [cytosol] + H+ [cytosol] + Phosphate [cytosol]. Butanesulfonate transport via ABC system (periplasm), encoded by (ssuA [ECIAI1_0977] and ssuB [ECIAI1_0974] and ssuC [ECIAI1_0975]) or (tauA [ECIAI1_0364] and tauB [ECIAI1_0365] and tauC [ECIAI1_0366]). MetaNetX MNXR96350.
- Butyrate (n-C4:0) [periplasm] + H+ [periplasm] <-> Butyrate (n-C4:0) [cytosol] + H+ [cytosol]. Butyrate transport via proton symport, reversible (periplasm), no gene assigned. MetaNetX MNXR96353.
- ATP C10H12N5O13P3 [cytosol] + Cobinamide [periplasm] + H2O [cytosol] -> ADP C10H12N5O10P2 [cytosol] + Cobinamide [cytosol] + H+ [cytosol] + Phosphate [cytosol]. Cobinamide transport via ABC system (uptake, periplasm) (EC 3.6.3.33), encoded by btuC [ECIAI1_1767] and btuD [ECIAI1_1765] and btuF [ECIAI1_0157]. MetaNetX MNXR96467.
- ATP C10H12N5O13P3 [cytosol] + Cob(I)alamin [periplasm] + H2O [cytosol] -> ADP C10H12N5O10P2 [cytosol] + Cob(I)alamin [cytosol] + H+ [cytosol] + Phosphate [cytosol]. Cob(1)alamin transport via ABC system (periplasm) (EC 3.6.3.33), encoded by btuC [ECIAI1_1767] and btuD [ECIAI1_1765] and btuF [ECIAI1_0157]. MetaNetX MNXR96471.
- Acetoacetate [periplasm] + H+ [periplasm] <-> Acetoacetate [cytosol] + H+ [cytosol]. Acetoacetate transport via proton symport  (periplasm), no gene assigned. MetaNetX MNXR95207.
- ATP C10H12N5O13P3 [cytosol] + Coprogen [periplasm] + H2O [cytosol] -> ADP C10H12N5O10P2 [cytosol] + Coprogen [cytosol] + H+ [cytosol] + Phosphate [cytosol]. Coprogen transport via ABC system (periplasm), encoded by fhuB [ECIAI1_0151] and fhuC [ECIAI1_0149] and fhuD [ECIAI1_0150]. MetaNetX MNXR96873.
- ATP C10H12N5O13P3 [cytosol] + Cys Gly C5H10N2O3S [periplasm] + H2O [cytosol] -> ADP C10H12N5O10P2 [cytosol] + Cys Gly C5H10N2O3S [cytosol] + H+ [cytosol] + Phosphate [cytosol]. L-Cysteinylglycine (Cys-Gly) transport via ABC system (periplasm), encoded by dppA [ECIAI1_3703] and dppB [ECIAI1_3701] and dppC [ECIAI1_3700] and dppD [ECIAI1_3699] and dppF [ECIAI1_3698]. MetaNetX MNXR96656.
- Acetaldehyde [periplasm] <-> Acetaldehyde [cytosol]. Acetaldehyde reversible transport (periplasm), spontaneous (no gene). MetaNetX MNXR95212.
- ATP C10H12N5O13P3 [cytosol] + Choline C5H14NO [periplasm] + H2O [cytosol] -> ADP C10H12N5O10P2 [cytosol] + Choline C5H14NO [cytosol] + H+ [cytosol] + Phosphate [cytosol]. Choline transport via ABC system (periplasm), encoded by yehW [ECIAI1_2206] and yehX [ECIAI1_2207] and yehY [ECIAI1_2208] and yehZ [ECIAI1_2209]. Rhea 38715, 38718; MetaNetX MNXR96691.
- Choline C5H14NO [periplasm] + H+ [periplasm] -> Choline C5H14NO [cytosol] + H+ [cytosol]. Choline transport via proton symport (periplasm), encoded by betT [ECIAI1_0311] or yeaV [ECIAI1_1870]. Rhea 28843, 28845; MetaNetX MNXR96692.
- N,N'-diacetylchitobiose [periplasm] + Phosphoenolpyruvate [cytosol] -> Diacetylchitobiose-6-phosphate [cytosol] + Pyruvate [cytosol]. Chitobiose transport via PEP:Pyr PTS (periplasm), encoded by ptsI [ECIAI1_2474]. MetaNetX MNXR138170.
- ATP C10H12N5O13P3 [cytosol] + L-Carnitine [periplasm] + H2O [cytosol] -> ADP C10H12N5O10P2 [cytosol] + L-Carnitine [cytosol] + H+ [cytosol] + Phosphate [cytosol]. L-carnitine transport via ABC system (periplasm), encoded by proV [ECIAI1_2773] and proW [ECIAI1_2774] and proX [ECIAI1_2775]. Rhea 38719, 38722; MetaNetX MNXR96905.
- L-Carnitine [periplasm] + H+ [periplasm] <-> L-Carnitine [cytosol] + H+ [cytosol]. L-carnitine outward transport (H+ antiport), encoded by proP [ECIAI1_4340]. MetaNetX MNXR96907.
- L-Carnitine [periplasm] + Gamma-butyrobetaine [cytosol] -> L-Carnitine [cytosol] + Gamma-butyrobetaine [periplasm]. Carnitine/butyrobetaine antiporter (periplasm), encoded by caiT [ECIAI1_0042]. Rhea 29427, 29430; MetaNetX MNXR96908.
- Cytosine [periplasm] + H+ [periplasm] -> Cytosine [cytosol] + H+ [cytosol]. Cytosine transport in via proton symport (periplasm), encoded by codB [ECIAI1_0338]. Rhea 29937, 29935; MetaNetX MNXR96929.
- ATP C10H12N5O13P3 [cytosol] + Crotonobetaine [periplasm] + H2O [cytosol] -> ADP C10H12N5O10P2 [cytosol] + Crotonobetaine [cytosol] + H+ [cytosol] + Phosphate [cytosol]. Crotonobetaine transport via ABC system (periplasm), encoded by proV [ECIAI1_2773] and proW [ECIAI1_2774] and proX [ECIAI1_2775]. MetaNetX MNXR96938.
- Crotonobetaine [periplasm] + H+ [periplasm] <-> Crotonobetaine [cytosol] + H+ [cytosol]. Cronobetaine outward transport (H+ antiport), encoded by proP [ECIAI1_4340]. MetaNetX MNXR96939.
- CO2 [periplasm] <-> CO2 [cytosol]. CO2 transporter via diffusion (periplasm), spontaneous (no gene). MetaNetX MNXR96810.
- Cytidine [periplasm] + H+ [periplasm] <-> Cytidine [cytosol] + H+ [cytosol]. Cytidine transport in via proton symport (periplasm), no gene assigned. Rhea 29986, 29984; MetaNetX MNXR97044.
- H+ [periplasm] + D-Lactate [periplasm] <-> H+ [cytosol] + D-Lactate [cytosol]. D-lactate transport via proton symport (periplasm), encoded by yghK [ECIAI1_3116]. MetaNetX MNXR97838.
- ATP C10H12N5O13P3 [cytosol] + D-Cysteine [periplasm] + H2O [cytosol] -> ADP C10H12N5O10P2 [cytosol] + D-Cysteine [cytosol] + H+ [cytosol] + Phosphate [cytosol]. D-cysteine uptake via ABC system (periplasm), no gene assigned. MetaNetX MNXR96996.
- Deoxyadenosine [periplasm] + H+ [periplasm] -> Deoxyadenosine [cytosol] + H+ [cytosol]. Deoxyadenosine transport in via proton symport (periplasm), encoded by nupG [ECIAI1_3097] or nupC [ECIAI1_2458]. Rhea 29982, 29979; MetaNetX MNXR97080.
- N-Acetyl-D-glucosamine [periplasm] + Phosphoenolpyruvate [cytosol] -> N-Acetyl-D-glucosamine 6-phosphate [cytosol] + Pyruvate [cytosol]. N-Acetyl-D-glucosamine transport via PEP:Pyr PTS  (periplasm), encoded by (crr [ECIAI1_2475] and ptsG [ECIAI1_1137] and ptsH [ECIAI1_2473] and ptsI [ECIAI1_2474]) or (nagE [ECIAI1_0657] and ptsH [ECIAI1_2473] and ptsI [ECIAI1_2474]). MetaNetX MNXR95253.
- Cytidine [periplasm] + H+ [periplasm] -> Cytidine [cytosol] + H+ [cytosol]. Cytidine transport in via proton symport (periplasm), encoded by nupC [ECIAI1_2458] or nupG [ECIAI1_3097]. Rhea 29986, 29984; MetaNetX MNXR97044.
- D-Alanine [periplasm] + H+ [periplasm] -> D-Alanine [cytosol] + H+ [cytosol]. D-alanine transport in via proton symport (periplasm), encoded by cycA [ECIAI1_4442]. Rhea 28903, 28904; MetaNetX MNXR97135.
- Dimethyl sulfoxide [periplasm] <-> Dimethyl sulfoxide [cytosol]. Dimethyl sulfoxide transport via diffusion (periplasm), spontaneous (no gene). Rhea 29700, 29701; MetaNetX MNXR97533.
- Meso-2,6-Diaminoheptanedioate [periplasm] + ATP C10H12N5O13P3 [cytosol] + H2O [cytosol] -> Meso-2,6-Diaminoheptanedioate [cytosol] + ADP C10H12N5O10P2 [cytosol] + H+ [cytosol] + Phosphate [cytosol]. M-diaminopimelic acid ABC transport (periplasm), no gene assigned. MetaNetX MNXR97146.
- N-Acetyl-D-mannosamine [periplasm] + Phosphoenolpyruvate [cytosol] -> N-Acetyl-D-mannosamine 6-phosphate [cytosol] + Pyruvate [cytosol]. N-acetyl-D-mannosamine transport via PTS  (periplasm), encoded by manX [ECIAI1_1886] and manY [ECIAI1_1887] and manZ [ECIAI1_1888] and ptsH [ECIAI1_2473] and ptsI [ECIAI1_2474]. MetaNetX MNXR95275.
- H+ [periplasm] + D-Serine [periplasm] -> H+ [cytosol] + D-Serine [cytosol]. D-serine transport in via proton symport (periplasm), encoded by cycA [ECIAI1_4442]. MetaNetX MNXR97798.
- Deoxycytidine [periplasm] + H+ [periplasm] -> Deoxycytidine [cytosol] + H+ [cytosol]. Deoxycytidine transport in via proton symport (periplasm), encoded by nupC [ECIAI1_2458] or nupG [ECIAI1_3097]. Rhea 29975, 29976; MetaNetX MNXR97209.
- N-Acetylmuramate [periplasm] + Phosphoenolpyruvate [cytosol] -> N-acetylmuramate 6-phosphate [cytosol] + Pyruvate [cytosol]. N-acetylmuramate transport via PEP:Pyr PTS (periplasm), encoded by crr [ECIAI1_2475] and murP [ECIAI1_2486] and ptsH [ECIAI1_2473] and ptsI [ECIAI1_2474]. MetaNetX MNXR95278.
- Deoxyuridine [periplasm] + H+ [periplasm] -> Deoxyuridine [cytosol] + H+ [cytosol]. Deoxyuridine transport in via proton symport (periplasm), encoded by nupG [ECIAI1_3097] or nupC [ECIAI1_2458]. Rhea 29970, 29969; MetaNetX MNXR97820.
- 2-Dehydro-3-deoxy-D-gluconate [periplasm] + H+ [periplasm] <-> 2-Dehydro-3-deoxy-D-gluconate [cytosol] + H+ [cytosol]. 2-dehydro-3-deoxy-D-gluconate transport via proton symport, reversible (periplasm), encoded by kdgT [ECIAI1_4115]. Rhea 29945, 29943; MetaNetX MNXR138207.
- Deoxyguanosine [periplasm] + H+ [periplasm] -> Deoxyguanosine [cytosol] + H+ [cytosol]. Deoxyguanosine transport in via proton symport (periplasm), encoded by nupG [ECIAI1_3097]. MetaNetX MNXR97325.
- Dihydroxyacetone [periplasm] <-> Dihydroxyacetone [cytosol]. Dihydroxyacetone transport via facilitated diffusion (periplasm), no gene assigned. MetaNetX MNXR97367.
- Deoxyinosine [periplasm] + H+ [periplasm] -> Deoxyinosine [cytosol] + H+ [cytosol]. Deoxyinosine transport in via proton symport (periplasm), encoded by nupG [ECIAI1_3097]. Rhea 29971, 29972; MetaNetX MNXR97465.
- Ethanolamine [periplasm] + H+ [periplasm] -> Ethanolamine [cytosol] + H+ [cytosol]. Ethanolamine transport in via proton symport, no gene assigned. MetaNetX MNXR97975.
- ATP C10H12N5O13P3 [cytosol] + Ethanesulfonate [periplasm] + H2O [cytosol] -> ADP C10H12N5O10P2 [cytosol] + Ethanesulfonate [cytosol] + H+ [cytosol] + Phosphate [cytosol]. Ethanesulfonate transport via ABC system (periplasm), encoded by ssuA [ECIAI1_0977] and ssuB [ECIAI1_0974] and ssuC [ECIAI1_0975]. MetaNetX MNXR97977.
- Fumarate [periplasm] + 3 H+ [periplasm] -> Fumarate [cytosol] + 3 H+ [cytosol]. Fumarate transport via proton symport (3 H) (periplasm), encoded by dcuA [ECIAI1_4371] or dcuB [ECIAI1_4353] or dcuC [ECIAI1_0605]. MetaNetX MNXR99712.
- Ethanol [periplasm] <-> Ethanol [cytosol]. Ethanol reversible transport via diffusion (periplasm), spontaneous (no gene). Rhea 35269, 35267; MetaNetX MNXR97980.
- ATP C10H12N5O13P3 [cytosol] + Sn-Glycero-3-phosphocholine [periplasm] + H2O [cytosol] -> ADP C10H12N5O10P2 [cytosol] + Sn-Glycero-3-phosphocholine [cytosol] + H+ [cytosol] + Phosphate [cytosol]. Sn-glycerol-3-phosphocholine transport via ABC system (periplasm), encoded by ugpA [ECIAI1_3596] and ugpB [ECIAI1_3597] and ugpC [ECIAI1_3594] and ugpE [ECIAI1_3595]. MetaNetX MNXR99873.
- ATP C10H12N5O13P3 [cytosol] + Sn-Glycero-3-phosphoethanolamine [periplasm] + H2O [cytosol] -> ADP C10H12N5O10P2 [cytosol] + Sn-Glycero-3-phosphoethanolamine [cytosol] + H+ [cytosol] + Phosphate [cytosol]. Sn-glycerol-3-phosphoethanolamine transport via ABC system (periplasm), encoded by ugpA [ECIAI1_3596] and ugpB [ECIAI1_3597] and ugpC [ECIAI1_3594] and ugpE [ECIAI1_3595]. MetaNetX MNXR99883.
- D-Fructose 6-phosphate [periplasm] + 2 Phosphate [cytosol] -> D-Fructose 6-phosphate [cytosol] + 2 Phosphate [periplasm]. Fructose-6-phosphate transport via phosphate antiport (periplasm), encoded by uhpT [ECIAI1_3842]. MetaNetX MNXR99079.
- ATP C10H12N5O13P3 [cytosol] + Glycerophosphoglycerol [periplasm] + H2O [cytosol] -> ADP C10H12N5O10P2 [cytosol] + Glycerophosphoglycerol [cytosol] + H+ [cytosol] + Phosphate [cytosol]. Sn-glycerol-3-phosphoglycerol transport via ABC system (periplasm), encoded by ugpA [ECIAI1_3596] and ugpB [ECIAI1_3597] and ugpC [ECIAI1_3594] and ugpE [ECIAI1_3595]. MetaNetX MNXR99885.
- ATP C10H12N5O13P3 [cytosol] + Sn-Glycero-3-phospho-1-inositol [periplasm] + H2O [cytosol] -> ADP C10H12N5O10P2 [cytosol] + Sn-Glycero-3-phospho-1-inositol [cytosol] + H+ [cytosol] + Phosphate [cytosol]. Sn-glycerol-3-phosphoethanolamine transport via ABC system (periplasm), encoded by ugpA [ECIAI1_3596] and ugpB [ECIAI1_3597] and ugpC [ECIAI1_3594] and ugpE [ECIAI1_3595]. MetaNetX MNXR99887.
- ATP C10H12N5O13P3 [cytosol] + Glycerophosphoserine [periplasm] + H2O [cytosol] -> ADP C10H12N5O10P2 [cytosol] + Glycerophosphoserine [cytosol] + H+ [cytosol] + Phosphate [cytosol]. Sn-glycerol-3-phosphoserine transport via ABC system (periplasm), encoded by ugpA [ECIAI1_3596] and ugpB [ECIAI1_3597] and ugpC [ECIAI1_3594] and ugpE [ECIAI1_3595]. MetaNetX MNXR99892.
- Enterochelin [cytosol] + H+ [periplasm] -> Enterochelin [periplasm] + H+ [cytosol]. Enterochelin transport (secretion), encoded by ybdA [ECIAI1_0575]. Rhea 29435, 29438; MetaNetX MNXR99550.
- D-Glucose 6-phosphate [periplasm] + 2 Phosphate [cytosol] -> D-Glucose 6-phosphate [cytosol] + 2 Phosphate [periplasm]. Glucose-6-phosphate transport via phosphate antiport (periplasm), encoded by uhpT [ECIAI1_3842]. MetaNetX MNXR99913.
- D-Galactonate [periplasm] + H+ [periplasm] -> D-Galactonate [cytosol] + H+ [cytosol]. D-galactonate transport via proton symport (periplasm), encoded by dgoT [ECIAI1_3869]. Rhea 29836, 29838; MetaNetX MNXR99960.
- D-Galactarate [periplasm] + H+ [periplasm] <-> D-Galactarate [cytosol] + H+ [cytosol]. D-galactarte transport via proton symport, reversible (periplasm), encoded by gudP [ECIAI1_2897] or garP [ECIAI1_3275]. MetaNetX MNXR99962.
- Galactitol [periplasm] + Phosphoenolpyruvate [cytosol] -> Galactitol 1-phosphate [cytosol] + Pyruvate [cytosol]. Galactitol transport via PEP:Pyr PTS (periplasm), encoded by gatA [ECIAI1_2168] and gatB [ECIAI1_2167] and gatC [ECIAI1_2166] and ptsH [ECIAI1_2473] and ptsI [ECIAI1_2474]. MetaNetX MNXR100018.
- D-Galacturonate [periplasm] + H+ [periplasm] <-> D-Galacturonate [cytosol] + H+ [cytosol]. D-galacturonate transport via proton symport, reversible (periplasm), encoded by exuT [ECIAI1_3239]. MetaNetX MNXR100020.
- ATP C10H12N5O13P3 [cytosol] + D-Galactose [periplasm] + H2O [cytosol] -> ADP C10H12N5O10P2 [cytosol] + D-Galactose [cytosol] + H+ [cytosol] + Phosphate [cytosol]. D-galactose transport via ABC system (periplasm) (EC 3.6.3.17), encoded by (mglA [ECIAI1_2226] and mglB [ECIAI1_2227] and mglC [ECIAI1_2225]) or (yjfF [ECIAI1_4463] and ytfQ [ECIAI1_4460] and ytfR [ECIAI1_4461] and ytfT [ECIAI1_4462]). MetaNetX MNXR100023.